L-alanine degradation via dehydrogenase pathway in Staphylococcus haemolyticus (strain JCSC1435)

Class: Amino-acid degradation

Sub-pathway: NH(3) and pyruvate from L-alanine
Step 1 of 1: Alanine dehydrogenase, gene ald (SH1216), UniProt Q4L750, EC 1.4.1.1
  L-alanine + NAD(+) + H2O = pyruvate + NH4(+) + NADH + H(+) [RHEA:18405]
  Function: Catalyzes the reversible reductive amination of pyruvate to L-alanine. May play a role in cell wall synthesis as L-alanine is an important constituent of the peptidoglycan layer (By similarity).
